# The Collagen Secretory Protein, Mia3 (Mia3) Family (TC 9.B.113)

Transporter Classification Database family. Class 9: Incompletely Characterized Transport Systems; subclass 9.B: Putative transport proteins.

Melanoma inhibitory activity member 3 (MIA3/TANGO1) is an evolutionarily conserved endoplasmic reticulum resident transmembrane protein. In vitro studies have shown that it is required for the loading of collagen VII into COPII-coated transport vesicles. Wilson et al. (2011) showed that mice lacking Mia3 are defective for the secretion of numerous collagens, including collagens I, II, III, IV, VII, and IX. Collagen deposition by these cell types is abnormal, and the extracellular matrix composition is compromised. These changes are associated with intracellular accumulation of collagen and the induction of a strong unfolded protein response, primarily within the developing skeleton. Chondrocyte maturation and bone mineralization are severely compromised in Mia3-null embryos, leading to dwarfism and neonatal lethality. Thus, Mia3 may be required for the efficient secretion of all collagens in higher organisms (Wilson et al., 2011).

Secretory proteins are exported from special domains of the endoplasmic reticulum (ER) termed ER exit sites, via COPII-coated carriers. Maeda et al. 2019 showed that TANGO1 and Sec16 cooperatively organize mammalian ER exit sites for efficient secretion. Domains are abundant in transmembrane complexes (TANGO1/cTAGE5/Sec12 = 9.B.113.1.1/9.B.113.1.4/Q9HCU5 with 417 aas and 3 TMSs, one N-terminal and two close together further on) juxtaposed to Sec16A (O15027). This domain can be distinguished from the inner and the outer coats of COPII proteins within each mammalian ER exit site. Cargoes are partially concentrated in the domain for secretion. These observations suggest that mammalian ER exit sites compartmentalize proteins according to their function in COPII vesicle formation (Maeda et al. 2019). Sec23A (Q15436, 765 aas) may be a component of athe coat protein complex II (COPII).

TANGO1 organizes membranes at the interface of the endoplasmic reticulum (ER) and ERGIC/Golgi. It corrals retrograde membranes at ER exit sites to create an export conduit. The retrograde membrane is, in itself, an anterograde carrier (Raote et al. 2020). This mode of forward transport necessitates a mechanism to prevent membrane mixing between the ER and the retrograde membrane. TANGO1 has an unusual membrane helix organisation, composed of one membrane-spanning helix (TM) and another that penetrates the inner leaflet (IM). Raote et al. 2020 reconstituted these membrane helices in model membranes and showed that TM and IM together reduce the flow of lipids at a region of defined shape. They also found that the helices align TANGO1 around an ER exit site. Possibly this is a mechanism to prevent membrane mixing during TANGO1-mediated transfer of bulky secretory cargos from the ER to the ERGIC/Golgi via a tunnel.